Organism: Penicillium thymicola

Member: Monooxygenase penA, gene penA, UniProt A0A1B2CTB0, EC 1.-.-.-
  Cofactors: FAD
  Location: Membrane; Single-pass membrane protein
  Function: Monooxygenase; part of the gene cluster that mediates the biosynthesis of penigequinolones, potent insecticidal alkaloids that contain a highly modified 10-carbon prenyl group (PubMed:25859931). The first stage is catalyzed by the nonribosomal peptide synthetase penN that condenses anthranilic acid and O-methyl-L-tyrosine to produce 4'-methoxycyclopeptin (By similarity). 4'-methoxycyclopeptin is then converted to 4'-methoxydehydrocyclopeptin by the ketoglutarate-dependent dioxygenase penM through dehydrogenation to form a double bond between C-alpha and C-beta of the O-methyltyrosine side chain (By similarity). PenM also converts its first product methoxydehydrocyclopeptin to 4'-methoxycyclopenin (By similarity). The following conversion of 4'methoxycyclopenin into 4'-methoxyviridicatin is catalyzed by the cyclopenase penL (By similarity). 4'-methoxyviridicatin is the precursor of quinolone natural products, and is further converted to quinolinone B (Probable). The prenyltransferase penI then catalyzes the canonical Friedel-Crafts alkylation of quinolinone B with dimethylallyl cation to yield dimethylallyl quinolone, which is subjected to FAD-dependent dehydrogenation by the FAD-linked oxidoreductase penH to yield conjugated aryl diene (PubMed:25859931). The delta(3') double bond then serves as the site of the second alkylation with DMAPP catalyzed by the prenyltransferase penG to yield a carbenium ion intermediate, which can be attacked by H(2)O to yield a styrenyl quinolone containing a C3'-hydroxyprenyl chain, or undergo cyclization to yield yaequinolones J1 and J2 (PubMed:25859931). The conversion of the styrenyl quinolone into the tetrahydrofuran-containing yaequinolone C is performed by the FAD-dependent monooxygenase penE and involves epoxidation of the terminal C7'-C8' olefin, followed by epoxide ring opening initiated by the C3' hydroxyl group (PubMed:25859931). The predicted cysteine hydrolase penJ acts as an epoxide hydrolase that enhances the rate of the 5-exo-tet cyclization step, increasing the yield of yaequinolone C (PubMed:25859931, PubMed:28114276). PenF catalyzes the cationic rearrangement of the epoxide formed by penE (before ring opening to produce yaequinolone C) into yaequinolone D (PubMed:28114276). Finally, the short-chain dehydrogenase/reductase (SDR)-like reductase penD, catalyzes both the dehydration of yaequinolone D and the reduction of the resulting oxonium to yield penigequinolone (PubMed:28114276).
  Evidence for the pathway: curator inference (PMID:25859931)
Member: Cytochrome P450 monooxygenase penB, gene penB, UniProt A0A1B2CTB6, EC 1.-.-.-
  Cofactors: heme
  Function: Cytochrome P450 monooxygenase; part of the gene cluster that mediates the biosynthesis of penigequinolones, potent insecticidal alkaloids that contain a highly modified 10-carbon prenyl group (PubMed:25859931). The first stage is catalyzed by the nonribosomal peptide synthetase penN that condenses anthranilic acid and O-methyl-L-tyrosine to produce 4'-methoxycyclopeptin (By similarity). 4'-methoxycyclopeptin is then converted to 4'-methoxydehydrocyclopeptin by the ketoglutarate-dependent dioxygenase penM through dehydrogenation to form a double bond between C-alpha and C-beta of the O-methyltyrosine side chain (By similarity). PenM also converts its first product methoxydehydrocyclopeptin to 4'-methoxycyclopenin (By similarity). The following conversion of 4'methoxycyclopenin into 4'-methoxyviridicatin is catalyzed by the cyclopenase penL (By similarity). 4'-methoxyviridicatin is the precursor of quinolone natural products, and is further converted to quinolinone B (Probable). The prenyltransferase penI then catalyzes the canonical Friedel-Crafts alkylation of quinolinone B with dimethylallyl cation to yield dimethylallyl quinolone, which is subjected to FAD-dependent dehydrogenation by the FAD-linked oxidoreductase penH to yield conjugated aryl diene (PubMed:25859931). The delta(3') double bond then serves as the site of the second alkylation with DMAPP catalyzed by the prenyltransferase penG to yield a carbenium ion intermediate, which can be attacked by H(2)O to yield a styrenyl quinolone containing a C3'-hydroxyprenyl chain, or undergo cyclization to yield yaequinolones J1 and J2 (PubMed:25859931). The conversion of the styrenyl quinolone into the tetrahydrofuran-containing yaequinolone C is performed by the FAD-dependent monooxygenase penE and involves epoxidation of the terminal C7'-C8' olefin, followed by epoxide ring opening initiated by the C3' hydroxyl group (PubMed:25859931). The predicted cysteine hydrolase penJ acts as an epoxide hydrolase that enhances the rate of the 5-exo-tet cyclization step, increasing the yield of yaequinolone C (PubMed:25859931, PubMed:28114276). PenF catalyzes the cationic rearrangement of the epoxide formed by penE (before ring opening to produce yaequinolone C) into yaequinolone D (PubMed:28114276). Finally, the short-chain dehydrogenase/reductase (SDR)-like reductase penD, catalyzes both the dehydration of yaequinolone D and the reduction of the resulting oxonium to yield penigequinolone (PubMed:28114276).
  Evidence for the pathway: curator inference (PMID:25859931)
Member: O-methyltransferase penC, gene penC, UniProt A0A1B2CTA7, EC 2.1.1.-
  Function: O-methyltransferase; part of the gene cluster that mediates the biosynthesis of penigequinolones, potent insecticidal alkaloids that contain a highly modified 10-carbon prenyl group (PubMed:25859931). The first stage is catalyzed by the nonribosomal peptide synthetase penN that condenses anthranilic acid and O-methyl-L-tyrosine to produce 4'-methoxycyclopeptin (By similarity). 4'-methoxycyclopeptin is then converted to 4'-methoxydehydrocyclopeptin by the ketoglutarate-dependent dioxygenase penM through dehydrogenation to form a double bond between C-alpha and C-beta of the O-methyltyrosine side chain (By similarity). PenM also converts its first product methoxydehydrocyclopeptin to 4'-methoxycyclopenin (By similarity). The following conversion of 4'methoxycyclopenin into 4'-methoxyviridicatin is catalyzed by the cyclopenase penL (By similarity). 4'-methoxyviridicatin is the precursor of quinolone natural products, and is further converted to quinolinone B (Probable). The prenyltransferase penI then catalyzes the canonical Friedel-Crafts alkylation of quinolinone B with dimethylallyl cation to yield dimethylallyl quinolone, which is subjected to FAD-dependent dehydrogenation by the FAD-linked oxidoreductase penH to yield conjugated aryl diene (PubMed:25859931). The delta(3') double bond then serves as the site of the second alkylation with DMAPP catalyzed by the prenyltransferase penG to yield a carbenium ion intermediate, which can be attacked by H(2)O to yield a styrenyl quinolone containing a C3'-hydroxyprenyl chain, or undergo cyclization to yield yaequinolones J1 and J2 (PubMed:25859931). The conversion of the styrenyl quinolone into the tetrahydrofuran-containing yaequinolone C is performed by the FAD-dependent monooxygenase penE and involves epoxidation of the terminal C7'-C8' olefin, followed by epoxide ring opening initiated by the C3' hydroxyl group (PubMed:25859931). The predicted cysteine hydrolase penJ acts as an epoxide hydrolase that enhances the rate of the 5-exo-tet cyclization step, increasing the yield of yaequinolone C (PubMed:25859931, PubMed:28114276). PenF catalyzes the cationic rearrangement of the epoxide formed by penE (before ring opening to produce yaequinolone C) into yaequinolone D (PubMed:28114276). Finally, the short-chain dehydrogenase/reductase (SDR)-like reductase penD, catalyzes both the dehydration of yaequinolone D and the reduction of the resulting oxonium to yield penigequinolone (PubMed:28114276).
  Evidence for the pathway: curator inference (PMID:25859931)
Member: Short chain dehydrogenase penD, gene penD, UniProt A0A1B2CTA9, EC 1.1.1.-
  yaequinolone D + NADPH + H(+) => penigequinolone A + NADP(+) + H2O [RHEA:74499] PMID:28114276
  yaequinolone D + NADPH + H(+) => penigequinolone B + NADP(+) + H2O [RHEA:74503] PMID:28114276
  Function: Short chain dehydrogenase; part of the gene cluster that mediates the biosynthesis of penigequinolones, potent insecticidal alkaloids that contain a highly modified 10-carbon prenyl group (PubMed:25859931, PubMed:28114276). The first stage is catalyzed by the nonribosomal peptide synthetase penN that condenses anthranilic acid and O-methyl-L-tyrosine to produce 4'-methoxycyclopeptin (By similarity). 4'-methoxycyclopeptin is then converted to 4'-methoxydehydrocyclopeptin by the ketoglutarate-dependent dioxygenase penM through dehydrogenation to form a double bond between C-alpha and C-beta of the O-methyltyrosine side chain (By similarity). PenM also converts its first product methoxydehydrocyclopeptin to 4'-methoxycyclopenin (By similarity). The following conversion of 4'methoxycyclopenin into 4'-methoxyviridicatin is catalyzed by the cyclopenase penL (By similarity). 4'-methoxyviridicatin is the precursor of quinolone natural products, and is further converted to quinolinone B (Probable). The prenyltransferase penI then catalyzes the canonical Friedel-Crafts alkylation of quinolinone B with dimethylallyl cation to yield dimethylallyl quinolone, which is subjected to FAD-dependent dehydrogenation by the FAD-linked oxidoreductase penH to yield conjugated aryl diene (PubMed:25859931). The delta(3') double bond then serves as the site of the second alkylation with DMAPP catalyzed by the prenyltransferase penG to yield a carbenium ion intermediate, which can be attacked by H(2)O to yield a styrenyl quinolone containing a C3'-hydroxyprenyl chain, or undergo cyclization to yield yaequinolones J1 and J2 (PubMed:25859931). The conversion of the styrenyl quinolone into the tetrahydrofuran-containing yaequinolone C is performed by the FAD-dependent monooxygenase penE and involves epoxidation of the terminal C7'-C8' olefin, followed by epoxide ring opening initiated by the C3' hydroxyl group (PubMed:25859931). The predicted cysteine hydrolase penJ acts as an epoxide hydrolase that enhances the rate of the 5-exo-tet cyclization step, increasing the yield of yaequinolone C (PubMed:25859931, PubMed:28114276). PenF catalyzes the cationic rearrangement of the epoxide formed by penE (before ring opening to produce yaequinolone C) into yaequinolone D (PubMed:28114276). Finally, the short-chain dehydrogenase/reductase (SDR)-like reductase penD, catalyzes both the dehydration of yaequinolone D and the reduction of the resulting oxonium to yield penigequinolone (PubMed:28114276).
  Evidence for the pathway: experimental (PMID:28114276)
Member: FAD-dependent monooxygenase penE, gene penE, UniProt A0A1B2CTA8, EC 1.-.-.-
  [(1'E)-3'-hydroxy-3',7'-dimethylocta-1',6'-dien-1'-yl]-quinolinone B + NADPH + O2 + H(+) => [(1'E)-5'-(3',3'-dimethyloxiran-2'-yl)-3'-hydroxy-3'-methylpent-1'-en-1'-yl]-quinolinone B + NADP(+) + H2O [RHEA:74011] PMID:25859931
  Cofactors: FAD
  Location: Membrane; Single-pass membrane protein
  Function: FAD-dependent monooxygenase; part of the gene cluster that mediates the biosynthesis of penigequinolones, potent insecticidal alkaloids that contain a highly modified 10-carbon prenyl group (PubMed:25859931). The first stage is catalyzed by the nonribosomal peptide synthetase penN that condenses anthranilic acid and O-methyl-L-tyrosine to produce 4'-methoxycyclopeptin (By similarity). 4'-methoxycyclopeptin is then converted to 4'-methoxydehydrocyclopeptin by the ketoglutarate-dependent dioxygenase penM through dehydrogenation to form a double bond between C-alpha and C-beta of the O-methyltyrosine side chain (By similarity). PenM also converts its first product methoxydehydrocyclopeptin to 4'-methoxycyclopenin (By similarity). The following conversion of 4'methoxycyclopenin into 4'-methoxyviridicatin is catalyzed by the cyclopenase penL (By similarity). 4'-methoxyviridicatin is the precursor of quinolone natural products, and is further converted to quinolinone B (Probable). The prenyltransferase penI then catalyzes the canonical Friedel-Crafts alkylation of quinolinone B with dimethylallyl cation to yield dimethylallyl quinolone, which is subjected to FAD-dependent dehydrogenation by the FAD-linked oxidoreductase penH to yield conjugated aryl diene (PubMed:25859931). The delta(3') double bond then serves as the site of the second alkylation with DMAPP catalyzed by the prenyltransferase penG to yield a carbenium ion intermediate, which can be attacked by H(2)O to yield a styrenyl quinolone containing a C3'-hydroxyprenyl chain, or undergo cyclization to yield yaequinolones J1 and J2 (PubMed:25859931). The conversion of the styrenyl quinolone into the tetrahydrofuran-containing yaequinolone C is performed by the FAD-dependent monooxygenase penE and involves epoxidation of the terminal C7'-C8' olefin, followed by epoxide ring opening initiated by the C3' hydroxyl group (PubMed:25859931). The predicted cysteine hydrolase penJ acts as an epoxide hydrolase that enhances the rate of the 5-exo-tet cyclization step, increasing the yield of yaequinolone C (PubMed:25859931, PubMed:28114276). PenF catalyzes the cationic rearrangement of the epoxide formed by penE (before ring opening to produce yaequinolone C) into yaequinolone D (PubMed:28114276). Finally, the short-chain dehydrogenase/reductase (SDR)-like reductase penD, catalyzes both the dehydration of yaequinolone D and the reduction of the resulting oxonium to yield penigequinolone (PubMed:28114276).
  Evidence for the pathway: experimental (PMID:25859931, PMID:28114276)
Member: Quinolone epoxide rearrangement protein penF, gene penF, UniProt A0A1B2CTB3, EC 4.2.1.-
  [(1'E)-5'-(3',3'-dimethyloxiran-2'-yl)-3'-hydroxy-3'-methylpent-1'-en-1'-yl]-quinolinone B => yaequinolone D [RHEA:74491] PMID:28114276
  Function: Quinolone epoxide rearrangement protein; part of the gene cluster that mediates the biosynthesis of penigequinolones, potent insecticidal alkaloids that contain a highly modified 10-carbon prenyl group (PubMed:25859931). The first stage is catalyzed by the nonribosomal peptide synthetase penN that condenses anthranilic acid and O-methyl-L-tyrosine to produce 4'-methoxycyclopeptin (By similarity). 4'-methoxycyclopeptin is then converted to 4'-methoxydehydrocyclopeptin by the ketoglutarate-dependent dioxygenase penM through dehydrogenation to form a double bond between C-alpha and C-beta of the O-methyltyrosine side chain (By similarity). PenM also converts its first product methoxydehydrocyclopeptin to 4'-methoxycyclopenin (By similarity). The following conversion of 4'methoxycyclopenin into 4'-methoxyviridicatin is catalyzed by the cyclopenase penL (By similarity). 4'-methoxyviridicatin is the precursor of quinolone natural products, and is further converted to quinolinone B (Probable). The prenyltransferase penI then catalyzes the canonical Friedel-Crafts alkylation of quinolinone B with dimethylallyl cation to yield dimethylallyl quinolone, which is subjected to FAD-dependent dehydrogenation by the FAD-linked oxidoreductase penH to yield conjugated aryl diene (PubMed:25859931). The delta(3') double bond then serves as the site of the second alkylation with DMAPP catalyzed by the prenyltransferase penG to yield a carbenium ion intermediate, which can be attacked by H(2)O to yield a styrenyl quinolone containing a C3'-hydroxyprenyl chain, or undergo cyclization to yield yaequinolones J1 and J2 (PubMed:25859931). The conversion of the styrenyl quinolone into the tetrahydrofuran-containing yaequinolone C is performed by the FAD-dependent monooxygenase penE and involves epoxidation of the terminal C7'-C8' olefin, followed by epoxide ring opening initiated by the C3' hydroxyl group (PubMed:25859931). The predicted cysteine hydrolase penJ acts as an epoxide hydrolase that enhances the rate of the 5-exo-tet cyclization step, increasing the yield of yaequinolone C (PubMed:25859931, PubMed:28114276). PenF catalyzes the cationic rearrangement of the epoxide formed by penE (before ring opening to produce yaequinolone C) into yaequinolone D (PubMed:28114276). Finally, the short-chain dehydrogenase/reductase (SDR)-like reductase penD, catalyzes both the dehydration of yaequinolone D and the reduction of the resulting oxonium to yield penigequinolone (PubMed:28114276).
  Evidence for the pathway: experimental (PMID:28114276)
Member: Prenyltransferase penG, gene penG, UniProt A0A1B2CTB2, EC 2.5.1.-
  yaequinolone E + dimethylallyl diphosphate + H2O => [(1'E)-3'-hydroxy-3',7'-dimethylocta-1',6'-dien-1'-yl]-quinolinone B + diphosphate [RHEA:74007] PMID:25859931
  Function: Prenyltransferase; part of the gene cluster that mediates the biosynthesis of penigequinolones, potent insecticidal alkaloids that contain a highly modified 10-carbon prenyl group (PubMed:25859931). The first stage is catalyzed by the nonribosomal peptide synthetase penN that condenses anthranilic acid and O-methyl-L-tyrosine to produce 4'-methoxycyclopeptin (By similarity). 4'-methoxycyclopeptin is then converted to 4'-methoxydehydrocyclopeptin by the ketoglutarate-dependent dioxygenase penM through dehydrogenation to form a double bond between C-alpha and C-beta of the O-methyltyrosine side chain (By similarity). PenM also converts its first product methoxydehydrocyclopeptin to 4'-methoxycyclopenin (By similarity). The following conversion of 4'methoxycyclopenin into 4'-methoxyviridicatin is catalyzed by the cyclopenase penL (By similarity). 4'-methoxyviridicatin is the precursor of quinolone natural products, and is further converted to quinolinone B (Probable). The prenyltransferase penI then catalyzes the canonical Friedel-Crafts alkylation of quinolinone B with dimethylallyl cation to yield dimethylallyl quinolone, which is subjected to FAD-dependent dehydrogenation by the FAD-linked oxidoreductase penH to yield conjugated aryl diene (PubMed:25859931). The delta(3') double bond then serves as the site of the second alkylation with DMAPP catalyzed by the prenyltransferase penG to yield a carbenium ion intermediate, which can be attacked by H(2)O to yield a styrenyl quinolone containing a C3'-hydroxyprenyl chain, or undergo cyclization to yield yaequinolones J1 and J2 (PubMed:25859931). The conversion of the styrenyl quinolone into the tetrahydrofuran-containing yaequinolone C is performed by the FAD-dependent monooxygenase penE and involves epoxidation of the terminal C7'-C8' olefin, followed by epoxide ring opening initiated by the C3' hydroxyl group (PubMed:25859931). The predicted cysteine hydrolase penJ acts as an epoxide hydrolase that enhances the rate of the 5-exo-tet cyclization step, increasing the yield of yaequinolone C (PubMed:25859931, PubMed:28114276). PenF catalyzes the cationic rearrangement of the epoxide formed by penE (before ring opening to produce yaequinolone C) into yaequinolone D (PubMed:28114276). Finally, the short-chain dehydrogenase/reductase (SDR)-like reductase penD, catalyzes both the dehydration of yaequinolone D and the reduction of the resulting oxonium to yield penigequinolone (PubMed:28114276).
  Evidence for the pathway: experimental (PMID:25859931)
Member: FAD-linked oxidoreductase penH, gene penH, UniProt A0A1B2CTB4, EC 1.1.99.-
  peniprequinolone + A => yaequinolone E + AH2 [RHEA:74003] PMID:25859931
  Cofactors: FAD
  Function: FAD-linked oxidoreductase; part of the gene cluster that mediates the biosynthesis of penigequinolones, potent insecticidal alkaloids that contain a highly modified 10-carbon prenyl group (PubMed:25859931). The first stage is catalyzed by the nonribosomal peptide synthetase penN that condenses anthranilic acid and O-methyl-L-tyrosine to produce 4'-methoxycyclopeptin (By similarity). 4'-methoxycyclopeptin is then converted to 4'-methoxydehydrocyclopeptin by the ketoglutarate-dependent dioxygenase penM through dehydrogenation to form a double bond between C-alpha and C-beta of the O-methyltyrosine side chain (By similarity). PenM also converts its first product methoxydehydrocyclopeptin to 4'-methoxycyclopenin (By similarity). The following conversion of 4'methoxycyclopenin into 4'-methoxyviridicatin is catalyzed by the cyclopenase penL (By similarity). 4'-methoxyviridicatin is the precursor of quinolone natural products, and is further converted to quinolinone B (Probable). The prenyltransferase penI then catalyzes the canonical Friedel-Crafts alkylation of quinolinone B with dimethylallyl cation to yield dimethylallyl quinolone, which is subjected to FAD-dependent dehydrogenation by the FAD-linked oxidoreductase penH to yield conjugated aryl diene (PubMed:25859931). The delta(3') double bond then serves as the site of the second alkylation with DMAPP catalyzed by the prenyltransferase penG to yield a carbenium ion intermediate, which can be attacked by H(2)O to yield a styrenyl quinolone containing a C3'-hydroxyprenyl chain, or undergo cyclization to yield yaequinolones J1 and J2 (PubMed:25859931). The conversion of the styrenyl quinolone into the tetrahydrofuran-containing yaequinolone C is performed by the FAD-dependent monooxygenase penE and involves epoxidation of the terminal C7'-C8' olefin, followed by epoxide ring opening initiated by the C3' hydroxyl group (PubMed:25859931). The predicted cysteine hydrolase penJ acts as an epoxide hydrolase that enhances the rate of the 5-exo-tet cyclization step, increasing the yield of yaequinolone C (PubMed:25859931, PubMed:28114276). PenF catalyzes the cationic rearrangement of the epoxide formed by penE (before ring opening to produce yaequinolone C) into yaequinolone D (PubMed:28114276). Finally, the short-chain dehydrogenase/reductase (SDR)-like reductase penD, catalyzes both the dehydration of yaequinolone D and the reduction of the resulting oxonium to yield penigequinolone (PubMed:28114276).
  Evidence for the pathway: experimental (PMID:25859931)
Member: Prenyltransferase penI, gene penI, UniProt A0A1B2CTB7, EC 2.5.1.-
  quinolinone B + dimethylallyl diphosphate => peniprequinolone + diphosphate [RHEA:73999] PMID:25859931
  Function: Prenyltransferase; part of the gene cluster that mediates the biosynthesis of penigequinolones, potent insecticidal alkaloids that contain a highly modified 10-carbon prenyl group (PubMed:25859931). The first stage is catalyzed by the nonribosomal peptide synthetase penN that condenses anthranilic acid and O-methyl-L-tyrosine to produce 4'-methoxycyclopeptin (By similarity). 4'-methoxycyclopeptin is then converted to 4'-methoxydehydrocyclopeptin by the ketoglutarate-dependent dioxygenase penM through dehydrogenation to form a double bond between C-alpha and C-beta of the O-methyltyrosine side chain (By similarity). PenM also converts its first product methoxydehydrocyclopeptin to 4'-methoxycyclopenin (By similarity). The following conversion of 4'methoxycyclopenin into 4'-methoxyviridicatin is catalyzed by the cyclopenase penL (By similarity). 4'-methoxyviridicatin is the precursor of quinolone natural products, and is further converted to quinolinone B (Probable). The prenyltransferase penI then catalyzes the canonical Friedel-Crafts alkylation of quinolinone B with dimethylallyl cation to yield dimethylallyl quinolone, which is subjected to FAD-dependent dehydrogenation by the FAD-linked oxidoreductase penH to yield conjugated aryl diene (PubMed:25859931). The delta(3') double bond then serves as the site of the second alkylation with DMAPP catalyzed by the prenyltransferase penG to yield a carbenium ion intermediate, which can be attacked by H(2)O to yield a styrenyl quinolone containing a C3'-hydroxyprenyl chain, or undergo cyclization to yield yaequinolones J1 and J2 (PubMed:25859931). The conversion of the styrenyl quinolone into the tetrahydrofuran-containing yaequinolone C is performed by the FAD-dependent monooxygenase penE and involves epoxidation of the terminal C7'-C8' olefin, followed by epoxide ring opening initiated by the C3' hydroxyl group (PubMed:25859931). The predicted cysteine hydrolase penJ acts as an epoxide hydrolase that enhances the rate of the 5-exo-tet cyclization step, increasing the yield of yaequinolone C (PubMed:25859931, PubMed:28114276). PenF catalyzes the cationic rearrangement of the epoxide formed by penE (before ring opening to produce yaequinolone C) into yaequinolone D (PubMed:28114276). Finally, the short-chain dehydrogenase/reductase (SDR)-like reductase penD, catalyzes both the dehydration of yaequinolone D and the reduction of the resulting oxonium to yield penigequinolone (PubMed:28114276).
  Evidence for the pathway: experimental (PMID:25859931)
Member: Epoxide hydrolase penJ, gene penJ, UniProt A0A1B2CTB8, EC 3.-.-.-
  [(1'E)-5'-(3',3'-dimethyloxiran-2'-yl)-3'-hydroxy-3'-methylpent-1'-en-1'-yl]-quinolinone B => yaequinolone C [RHEA:74495] PMID:25859931
  Function: Epoxide hydrolase; part of the gene cluster that mediates the biosynthesis of penigequinolones, potent insecticidal alkaloids that contain a highly modified 10-carbon prenyl group (PubMed:25859931). The first stage is catalyzed by the nonribosomal peptide synthetase penN that condenses anthranilic acid and O-methyl-L-tyrosine to produce 4'-methoxycyclopeptin (By similarity). 4'-methoxycyclopeptin is then converted to 4'-methoxydehydrocyclopeptin by the ketoglutarate-dependent dioxygenase penM through dehydrogenation to form a double bond between C-alpha and C-beta of the O-methyltyrosine side chain (By similarity). PenM also converts its first product methoxydehydrocyclopeptin to 4'-methoxycyclopenin (By similarity). The following conversion of 4'methoxycyclopenin into 4'-methoxyviridicatin is catalyzed by the cyclopenase penL (By similarity). 4'-methoxyviridicatin is the precursor of quinolone natural products, and is further converted to quinolinone B (Probable). The prenyltransferase penI then catalyzes the canonical Friedel-Crafts alkylation of quinolinone B with dimethylallyl cation to yield dimethylallyl quinolone, which is subjected to FAD-dependent dehydrogenation by the FAD-linked oxidoreductase penH to yield conjugated aryl diene (PubMed:25859931). The delta(3') double bond then serves as the site of the second alkylation with DMAPP catalyzed by the prenyltransferase penG to yield a carbenium ion intermediate, which can be attacked by H(2)O to yield a styrenyl quinolone containing a C3'-hydroxyprenyl chain, or undergo cyclization to yield yaequinolones J1 and J2 (PubMed:25859931). The conversion of the styrenyl quinolone into the tetrahydrofuran-containing yaequinolone C is performed by the FAD-dependent monooxygenase penE and involves epoxidation of the terminal C7'-C8' olefin, followed by epoxide ring opening initiated by the C3' hydroxyl group (PubMed:25859931). The predicted cysteine hydrolase penJ acts as an epoxide hydrolase that enhances the rate of the 5-exo-tet cyclization step, increasing the yield of yaequinolone C (PubMed:25859931, PubMed:28114276). PenF catalyzes the cationic rearrangement of the epoxide formed by penE (before ring opening to produce yaequinolone C) into yaequinolone D (PubMed:28114276). Finally, the short-chain dehydrogenase/reductase (SDR)-like reductase penD, catalyzes both the dehydration of yaequinolone D and the reduction of the resulting oxonium to yield penigequinolone (PubMed:28114276).
  Evidence for the pathway: experimental (PMID:25859931)
Member: O-methyltransferase penK, gene penK, UniProt A0A1B2CTC1, EC 2.1.1.-
  Function: O-methyltransferase; part of the gene cluster that mediates the biosynthesis of penigequinolones, potent insecticidal alkaloids that contain a highly modified 10-carbon prenyl group (PubMed:25859931). The first stage is catalyzed by the nonribosomal peptide synthetase penN that condenses anthranilic acid and O-methyl-L-tyrosine to produce 4'-methoxycyclopeptin (By similarity). 4'-methoxycyclopeptin is then converted to 4'-methoxydehydrocyclopeptin by the ketoglutarate-dependent dioxygenase penM through dehydrogenation to form a double bond between C-alpha and C-beta of the O-methyltyrosine side chain (By similarity). PenM also converts its first product methoxydehydrocyclopeptin to 4'-methoxycyclopenin (By similarity). The following conversion of 4'methoxycyclopenin into 4'-methoxyviridicatin is catalyzed by the cyclopenase penL (By similarity). 4'-methoxyviridicatin is the precursor of quinolone natural products, and is further converted to quinolinone B (Probable). The prenyltransferase penI then catalyzes the canonical Friedel-Crafts alkylation of quinolinone B with dimethylallyl cation to yield dimethylallyl quinolone, which is subjected to FAD-dependent dehydrogenation by the FAD-linked oxidoreductase penH to yield conjugated aryl diene (PubMed:25859931). The delta(3') double bond then serves as the site of the second alkylation with DMAPP catalyzed by the prenyltransferase penG to yield a carbenium ion intermediate, which can be attacked by H(2)O to yield a styrenyl quinolone containing a C3'-hydroxyprenyl chain, or undergo cyclization to yield yaequinolones J1 and J2 (PubMed:25859931). The conversion of the styrenyl quinolone into the tetrahydrofuran-containing yaequinolone C is performed by the FAD-dependent monooxygenase penE and involves epoxidation of the terminal C7'-C8' olefin, followed by epoxide ring opening initiated by the C3' hydroxyl group (PubMed:25859931). The predicted cysteine hydrolase penJ acts as an epoxide hydrolase that enhances the rate of the 5-exo-tet cyclization step, increasing the yield of yaequinolone C (PubMed:25859931, PubMed:28114276). PenF catalyzes the cationic rearrangement of the epoxide formed by penE (before ring opening to produce yaequinolone C) into yaequinolone D (PubMed:28114276). Finally, the short-chain dehydrogenase/reductase (SDR)-like reductase penD, catalyzes both the dehydration of yaequinolone D and the reduction of the resulting oxonium to yield penigequinolone (PubMed:28114276).
  Evidence for the pathway: curator inference (PMID:25859931)
Member: Cyclopenase penL, gene penL, UniProt A0A1B2CTB9, EC 4.1.99.-
  (-)-cyclopenine => viridicatin + methyl isocyanate + H(+) [RHEA:73415]
  (-)-4'-methoxycyclopenine => 4'-methoxyviridicatin + methyl isocyanate + H(+) [RHEA:74463]
  Cofactors: Cu(2+)
  Function: Cyclopenase; part of the gene cluster that mediates the biosynthesis of penigequinolones, potent insecticidal alkaloids that contain a highly modified 10-carbon prenyl group (PubMed:25859931). The first stage is catalyzed by the nonribosomal peptide synthetase penN that condenses anthranilic acid and O-methyl-L-tyrosine to produce 4'-methoxycyclopeptin (By similarity). 4'-methoxycyclopeptin is then converted to 4'-methoxydehydrocyclopeptin by the ketoglutarate-dependent dioxygenase penM through dehydrogenation to form a double bond between C-alpha and C-beta of the O-methyltyrosine side chain (By similarity). PenM also converts its first product methoxydehydrocyclopeptin to 4'-methoxycyclopenin (By similarity). The following conversion of 4'methoxycyclopenin into 4'-methoxyviridicatin is catalyzed by the cyclopenase penL (By similarity). 4'-methoxyviridicatin is the precursor of quinolone natural products, and is further converted to quinolinone B (Probable). The prenyltransferase penI then catalyzes the canonical Friedel-Crafts alkylation of quinolinone B with dimethylallyl cation to yield dimethylallyl quinolone, which is subjected to FAD-dependent dehydrogenation by the FAD-linked oxidoreductase penH to yield conjugated aryl diene (PubMed:25859931). The delta(3') double bond then serves as the site of the second alkylation with DMAPP catalyzed by the prenyltransferase penG to yield a carbenium ion intermediate, which can be attacked by H(2)O to yield a styrenyl quinolone containing a C3'-hydroxyprenyl chain, or undergo cyclization to yield yaequinolones J1 and J2 (PubMed:25859931). The conversion of the styrenyl quinolone into the tetrahydrofuran-containing yaequinolone C is performed by the FAD-dependent monooxygenase penE and involves epoxidation of the terminal C7'-C8' olefin, followed by epoxide ring opening initiated by the C3' hydroxyl group (PubMed:25859931). The predicted cysteine hydrolase penJ acts as an epoxide hydrolase that enhances the rate of the 5-exo-tet cyclization step, increasing the yield of yaequinolone C (PubMed:25859931, PubMed:28114276). PenF catalyzes the cationic rearrangement of the epoxide formed by penE (before ring opening to produce yaequinolone C) into yaequinolone D (PubMed:28114276). Finally, the short-chain dehydrogenase/reductase (SDR)-like reductase penD, catalyzes both the dehydration of yaequinolone D and the reduction of the resulting oxonium to yield penigequinolone (PubMed:28114276).
  Evidence for the pathway: curator inference (PMID:25859931)
Member: Iron/alpha-ketoglutarate-dependent dioxygenase penM, gene penM, UniProt A0A1B2CTC6, EC 1.14.11.-
  (-)-cyclopeptine + 2-oxoglutarate + O2 => (Z)-dehydrocyclopeptine + succinate + CO2 + H2O [RHEA:74479]
  (Z)-dehydrocyclopeptine + 2-oxoglutarate + O2 => (-)-cyclopenine + succinate + CO2 [RHEA:74483]
  (-)-4'-methoxycyclopeptine + 2-oxoglutarate + O2 => (Z)-4'-methoxydehydrocyclopeptine + succinate + CO2 + H2O [RHEA:74471]
  (Z)-4'-methoxydehydrocyclopeptine + 2-oxoglutarate + O2 => (-)-4'-methoxycyclopenine + succinate + CO2 [RHEA:74475]
  Cofactors: Fe cation
  Evidence for the pathway: curator inference (PMID:25859931)
Member: Nonribosomal peptide synthetase penN, gene penN, UniProt A0A1B2CTC5, EC 6.3.2.-, 6.3.2.40
  O-methyl-L-tyrosine + anthranilate + S-adenosyl-L-methionine + 2 ATP => (-)-4'-methoxycyclopeptine + 2 AMP + S-adenosyl-L-homocysteine + 2 diphosphate + 2 H(+) [RHEA:74487]
  anthranilate + L-phenylalanine + S-adenosyl-L-methionine + 2 ATP => cyclopeptine + 2 AMP + S-adenosyl-L-homocysteine + 2 diphosphate + 2 H(+) [RHEA:35091]
  Function: Nonribosomal peptide synthetase; part of the gene cluster that mediates the biosynthesis of penigequinolones, potent insecticidal alkaloids that contain a highly modified 10-carbon prenyl group (PubMed:25859931). The first stage is catalyzed by the nonribosomal peptide synthetase penN that condenses anthranilic acid and O-methyl-L-tyrosine to produce 4'-methoxycyclopeptin (By similarity). 4'-methoxycyclopeptin is then converted to 4'-methoxydehydrocyclopeptin by the ketoglutarate-dependent dioxygenase penM through dehydrogenation to form a double bond between C-alpha and C-beta of the O-methyltyrosine side chain (By similarity). PenM also converts its first product methoxydehydrocyclopeptin to 4'-methoxycyclopenin (By similarity). The following conversion of 4'methoxycyclopenin into 4'-methoxyviridicatin is catalyzed by the cyclopenase penL (By similarity). 4'-methoxyviridicatin is the precursor of quinolone natural products, and is further converted to quinolinone B (Probable). The prenyltransferase penI then catalyzes the canonical Friedel-Crafts alkylation of quinolinone B with dimethylallyl cation to yield dimethylallyl quinolone, which is subjected to FAD-dependent dehydrogenation by the FAD-linked oxidoreductase penH to yield conjugated aryl diene (PubMed:25859931). The delta(3') double bond then serves as the site of the second alkylation with DMAPP catalyzed by the prenyltransferase penG to yield a carbenium ion intermediate, which can be attacked by H(2)O to yield a styrenyl quinolone containing a C3'-hydroxyprenyl chain, or undergo cyclization to yield yaequinolones J1 and J2 (PubMed:25859931). The conversion of the styrenyl quinolone into the tetrahydrofuran-containing yaequinolone C is performed by the FAD-dependent monooxygenase penE and involves epoxidation of the terminal C7'-C8' olefin, followed by epoxide ring opening initiated by the C3' hydroxyl group (PubMed:25859931). The predicted cysteine hydrolase penJ acts as an epoxide hydrolase that enhances the rate of the 5-exo-tet cyclization step, increasing the yield of yaequinolone C (PubMed:25859931, PubMed:28114276). PenF catalyzes the cationic rearrangement of the epoxide formed by penE (before ring opening to produce yaequinolone C) into yaequinolone D (PubMed:28114276). Finally, the short-chain dehydrogenase/reductase (SDR)-like reductase penD, catalyzes both the dehydration of yaequinolone D and the reduction of the resulting oxonium to yield penigequinolone (PubMed:28114276).
  Evidence for the pathway: experimental (PMID:25859931)
Member: Arginine-containing cyclodipeptide synthase pthA, gene pthA, UniProt P9WEJ8, EC 6.3.2.-
  L-aspartyl-tRNA(Asp) + L-arginyl-tRNA(Arg) => cyclo(L-arginyl-L-aspartyl) + tRNA(Asp) + tRNA(Arg) + 2 H(+) [RHEA:80415] PMID:36702957
  Evidence for the pathway: experimental (PMID:36702957)

Pathway: Secondary metabolite biosynthesis in Penicillium thymicola.
